Reaction: D-fructose 2-phosphate phosphatase
KEGG reaction R00872

[Equation]
beta-D-Fructose 2-phosphate + H2O <=> D-Fructose + Orthophosphate

[Compounds]
- H2O (C00001, H2O)
- Orthophosphate (C00009, H3PO4)
- D-Fructose (C00095, C6H12O6)
- beta-D-Fructose 2-phosphate (C03267, C6H13O9P)

[Substrate-product pairs]
- D-Fructose / beta-D-Fructose 2-phosphate (RC00152)

[Pathways]
- Fructose and mannose metabolism (map00051)
- Metabolic pathways (map01100)

[Enzymes]
- (EC 3.1.3.-)

[References]
- Purwin C et al. Fructose 2-phosphate, an intermediate of the dephosphorylation of fructose 2,6-bisphosphate with a purified yeast enzyme. Eur J Biochem 164:27-30 (1987) PMID:2951255
